Menaquinone biosynthesis in Burkholderia thailandensis (strain ATCC 700388 / DSM 13276 / CCUG 48851 / CIP 106301 / E264)

Class: Quinol/quinone metabolism

Sub-pathway: menaquinol from 1,4-dihydroxy-2-naphthoate
Step 2 of 2: Ubiquinone/menaquinone biosynthesis C-methyltransferase UbiE, gene ubiE (BTH_I0553), UniProt Q2T139, EC 2.1.1.163, 2.1.1.201
  a 2-demethylmenaquinol + S-adenosyl-L-methionine = a menaquinol + S-adenosyl-L-homocysteine + H(+) [RHEA:42640]
  a 2-methoxy-6-(all-trans-polyprenyl)benzene-1,4-diol + S-adenosyl-L-methionine = a 5-methoxy-2-methyl-3-(all-trans-polyprenyl)benzene-1,4-diol + S-adenosyl-L-homocysteine + H(+) [RHEA:28286]
  Evidence for the pathway: by sequence model
